ELAC1 (Homo sapiens): relations recorded in Comparative Toxicogenomics Database
This database curates links between chemicals and genes. Its gene-to-gene pairs are inferred by rule, often only because both genes are linked to the same chemical, so the cited papers may not show a direct effect.

ELAC1 has its expression controlled by INS [PMID 28628672].
ELAC1 has its state changed by SLC10A1 [PMID 27129696, 32209977].
ELAC1 is affected by (-)-epigallocatechin 3-gallate [PMID 22079256]; 3-isobutyl-1-methyl-7H-xanthine [PMID 28628672]; Arsenic [PMID 25304211]; Resveratrol [PMID 23557933]; aflatoxin B1 [PMID 27153756]; benzo[a]pyrene [PMID 27901495]; bisphenol A [PMID 28628672]; bisphenol F [PMID 28628672]; carbamazepine [PMID 25979313]; cisplatin [PMID 27392435]; copper(II) sulfate [PMID 19549813]; cylindrospermopsin [PMID 24921660]; dexamethasone [PMID 28628672]; dicrotophos [PMID 28302478]; fluorescein 5-isothiocyanate; indometacin [PMID 28628672]; iron dichloride [PMID 35984750]; lead(0) [PMID 28903495]; methylmercury chloride [PMID 28001369]; ozone [PMID 35430440]; potassium chromate [PMID 22079256]; silicon dioxide [PMID 25351596]; thimerosal [PMID 27188386]; trichostatin A [PMID 24935251]; valproic acid [PMID 23179753, 24383497, 24935251, 25979313, 28001369].